citronellal
Pelophylax nigromaculatus, Comparative Toxicogenomics Database, MeSH C108217

Effects on cell and tissue processes:
- citronellal results in decreased positive regulation of neuronal action potential, in Sciatic Nerve (PMID 26038703)
